Thiamine diphosphate biosynthesis in Methylococcus capsulatus (strain ATCC 33009 / NCIMB 11132 / Bath)

Class: Cofactor biosynthesis

Member: Phosphomethylpyrimidine synthase, gene thiC (MCA2710), UniProt Q603T9, EC 4.1.99.17
  5-amino-1-(5-phospho-beta-D-ribosyl)imidazole + S-adenosyl-L-methionine = 4-amino-2-methyl-5-(phosphooxymethyl)pyrimidine + CO + 5'-deoxyadenosine + formate + L-methionine + 3 H(+) [RHEA:24840]
  Cofactors: [4Fe-4S] cluster
  Evidence for the pathway: by sequence model
Member: Thiazole synthase, gene thiG (MCA1077), UniProt Q609Z5, EC 2.8.1.10
  [ThiS sulfur-carrier protein]-C-terminal-Gly-aminoethanethioate + 2-iminoacetate + 1-deoxy-D-xylulose 5-phosphate = [ThiS sulfur-carrier protein]-C-terminal Gly-Gly + 2-[(2R,5Z)-2-carboxy-4-methylthiazol-5(2H)-ylidene]ethyl phosphate + 2 H2O + H(+) [RHEA:26297]
  Location: Cytoplasm
  Evidence for the pathway: by sequence model

Sub-pathway: thiamine phosphate from 4-amino-2-methyl-5-diphosphomethylpyrimidine and 4-methyl-5-(2-phosphoethyl)-thiazole
Step 1 of 1: Thiamine-phosphate synthase, gene thiE (MCA2999), UniProt Q602R3, EC 2.5.1.3
  2-[(2R,5Z)-2-carboxy-4-methylthiazol-5(2H)-ylidene]ethyl phosphate + 4-amino-2-methyl-5-(diphosphooxymethyl)pyrimidine + 2 H(+) = thiamine phosphate + CO2 + diphosphate [RHEA:47844]
  2-(2-carboxy-4-methylthiazol-5-yl)ethyl phosphate + 4-amino-2-methyl-5-(diphosphooxymethyl)pyrimidine + 2 H(+) = thiamine phosphate + CO2 + diphosphate [RHEA:47848]
  4-methyl-5-(2-phosphooxyethyl)-thiazole + 4-amino-2-methyl-5-(diphosphooxymethyl)pyrimidine + H(+) = thiamine phosphate + diphosphate [RHEA:22328]
  Cofactors: Mg(2+)
  Evidence for the pathway: by sequence model
